RHEA:54176: long-chain acyl-[acyl-carrier-protein] reductase

Enzyme classification: EC 1.2.1.80, long-chain acyl-[acyl-carrier-protein] reductase
Equation: a long-chain fatty aldehyde + holo-[ACP] + NADP(+) = a long-chain fatty acyl-[ACP] + NADPH + H(+)
Left side:
- a long-chain fatty aldehyde [long-chain fatty aldehyde]: CHEBI:17176; formula CHOR, charge 0; SMILES *C=O
- holo-[ACP]: GENERIC:9685; reactive part O-(pantetheine-4'-phosphoryl)-L-serine residue (CHEBI:64479)
- NADP(+) [NADP(3−)]: CHEBI:58349; formula C21H25N7O17P3, charge -3; SMILES NC(=O)c1ccc[n+]([C@@H]2O[C@H](COP(=O)([O-])OP(=O)([O-])OC[C@H]3O[C@@H](n4cnc5c(N)ncnc54)[C@H](OP(=O)([O-])[O-])[C@@H]3O)[C@@H](O)[C@H]2O)c1
Right side:
- a long-chain fatty acyl-[ACP]: GENERIC:12682; reactive part O-(S-[long-chain fatty acyl]pantetheine-4'-phosphoryl)serine residue (CHEBI:133243)
- NADPH [NADPH(4−)]: CHEBI:57783; formula C21H26N7O17P3, charge -4; SMILES NC(=O)C1=CN([C@@H]2O[C@H](COP(=O)([O-])OP(=O)([O-])OC[C@H]3O[C@@H](n4cnc5c(N)ncnc54)[C@H](OP(=O)([O-])[O-])[C@@H]3O)[C@@H](O)[C@H]2O)C=CC1
- H(+) [hydron]: CHEBI:15378; formula H, charge 1; SMILES [H+]
Reaction SMILES (left to right): *C([H])=O.*N[C@@H](COP(=O)([O-])OCC(C)(C)[C@@H](O)C(=O)NCCC(=O)NCCS)C(*)=O.NC(=O)C1=CC=C[N+]([C@@H]2O[C@H](COP(=O)([O-])OP(=O)([O-])OC[C@H]3O[C@@H](N4C=NC5=C4N=CN=C5N)[C@H](OP(=O)([O-])[O-])[C@@H]3O)[C@@H](O)[C@H]2O)=C1>>*N[C@@H](COP(=O)([O-])OCC(C)(C)[C@@H](O)C(=O)NCCC(=O)NCCSC(*)=O)C(*)=O.NC(=O)C1=CN([C@@H]2O[C@H](COP(=O)([O-])OP(=O)([O-])OC[C@H]3O[C@@H](N4C=NC5=C4N=CN=C5N)[C@H](OP(=O)([O-])[O-])[C@@H]3O)[C@@H](O)[C@H]2O)C=CC1.[H+]
Status: approved, chemically balanced.
Cross-references: MetaCyc RXN-11706; KEGG R09485

Enzymes curated in Swiss-Prot (2 proteins, 2 organisms):
- Synechococcus elongatus (strain ATCC 33912 / PCC 7942 / FACHB-805) (Anacystis nidulans R2): Synpcc7942_1594, Long-chain acyl-[acyl-carrier-protein] reductase (Q54765; experimental; PMID:20671186)
- Synechocystis sp. (strain ATCC 27184 / PCC 6803 / Kazusa): sll0209, Long-chain acyl-[acyl-carrier-protein] reductase (Q55687)

Literature: PMID:20671186
